Dafachronic acid biosynthesis in Drosophila melanogaster (Fruit fly)

Class: Steroid hormone biosynthesis

Member: Cholesterol 7-desaturase nvd, gene nvd, UniProt Q1JUZ1, EC 1.14.19.21
  cholesterol + NADPH + O2 + H(+) => 7-dehydrocholesterol + NADP(+) + 2 H2O [RHEA:45024] PMID:21632547
  cholesterol + NADH + O2 + H(+) => 7-dehydrocholesterol + NAD(+) + 2 H2O [RHEA:51644] PMID:21632547
  Cofactors: [2Fe-2S] cluster
  Location: Membrane; Single-pass membrane protein
  Function: Catalyzes the production of 7-dehydrocholesterol (7-DHC or cholesta-5,7-dien-3beta-ol) by inserting a double bond (desaturating) at the C7-C8 single bond of cholesterol (PubMed:21632547). Essential regulator of steroid biosynthesis, as this reaction is the first step in the synthesis of the steroid hormone Delta(7)-dafachronic acid (PubMed:16763204, PubMed:21632547). Required for insect molting, metamorphosis and body growth throughout development via the regulation of ecdysteroid biosynthesis in the prothoracic gland (PubMed:16763204).
  Evidence for the pathway: curator inference (PMID:16763204, PMID:21632547)
